trans-cyclopropane-methoxy-meroacid-1-AMP (cpd17000) in ModelSEED biochemistry

formula C71H131N5O9P, charge -1, mass 1228.0

Formed in:
- AMP + 2 H+ + trans-cyclopropane-methoxy-meroacid-1-ACP <=> ACP + trans-cyclopropane-methoxy-meroacid-1-AMP (rxn13466)
Consumed in:
- H2O + carboxy hexacosanoyl-CoA + trans-cyclopropane-methoxy-meroacid-1-AMP <=> CoA + CO2 + AMP + trans-cyclopropane-methoxy-meroacid-1-mycolate (rxn13511)